SynGO synapse annotation of Ap1s1
GO-CAM causal activity model. Organism: Mus musculus.
Rationale: - AP1S1 (AP1-σ1A) and AP1S2 (AP1-σ1B) are the predominant brain expressed AP1 sigma subunits (AP1S3/AP1-σ1C is enriched in tissues other than brain @ Figure S5c). - AP1G1 (AP1-γ1) is part of AP-1 complexes (PMID:15377783), a strong interactor of AP1-σ1A/B (PMID:9733768) and always found in biochemical fractions matching large protein complexes (PMID:28372831). So when detecting AP1G1 one can assume to be looking at a AP-1 complex. - high-resolution 4Pi microscopy observed co-localization of AP1G1 and SYT1 in Figure 2 implies that the presynaptic AP1G1 was part of an AP-1 complex together with AP1S1 because the hippocamal neuronal culture used here was AP1S2-deficient.. Experimental description: M&M: "Hippocampal cell culture. Primary hippocampal neurons were isolated from P0-P2 pups of wild type or AP1-σ1B-deficient mice, dissociated by trypsin digestion and plated on Poly-D-lysine-coated glass coverslips."

Annotated activities:
1. activity of Ap1s1 [PMID 20203623]
   occurs in: presynapse (part of hippocampal formation) [PMID 20203623]

Gene products: Ap1s1